A lipid-related gene of Arabidopsis thaliana (LIPID MAPS Proteome Database).

Induction: Down-regulated by auxin and cytokinin. {ECO:0000269 Ref.5}.
Similarity: Belongs to the cytochrome b5 family. MAPR subfamily. {ECO:0000305}.
Similarity: Contains 1 cytochrome b5 heme-binding domain. {ECO:0000305}.
Subcellular Location: Nucleus {ECO:0000305 PubMed:15608331}.
GO function: heme binding (IEA); steroid binding (IEA)
GO component: cytosol (IDA); nucleus (IEA)
Domains: Cytochrome b5-like heme/steroid binding domain

The entry described above is MAPR2, hypothetical protein (Arabidopsis thaliana).